N-(4-(2-((2-hydroxy-2-(3-pyridinyl)ethyl)amino)ethyl)phenyl)-4-(4-(4-(trifluoromethyl)phenyl)thiazol-2-yl)benzenesulfonamide
Homo sapiens, Comparative Toxicogenomics Database, MeSH C415563

Interactions in context:
- N-(4-(2-((2-hydroxy-2-(3-pyridinyl)ethyl)amino)ethyl)phenyl)-4-(4-(4-(trifluoromethyl)phenyl)thiazol-2-yl)benzenesulfonamide binds to and results in increased activity of ADRB3 protein (PMID 18651730)
